Reaction catalysed:
- all-trans-zeaxanthin + 2 UDP-alpha-D-glucose = zeaxanthin bis(beta-D-glucoside) + 2 UDP + 2 H(+)
Rhea reactions: all-trans-zeaxanthin + 2 UDP-alpha-D-glucose = zeaxanthin bis(beta-D-glucoside) + 2 UDP + 2 H(+) (RHEA:31543)
Pathways recorded on its proteins:
- Carotenoid biosynthesis; zeaxanthin diglucoside biosynthesis (2)

Swiss-Prot proteins (2 in 2 organisms):
- Pantoea ananas (Erwinia uredovora): crtX (P21686)
- Pseudescherichia vulneris (Escherichia vulneris): crtX (Q01330)

This is EC 2.4.1.276, zeaxanthin glucosyltransferase.
Class: Transferases (EC 2.-.-.-) > Glycosyltransferases (EC 2.4.-.-) > Hexosyltransferases (EC 2.4.1.-)
Comments:
- The reaction proceeds in two steps with the monoglucoside as an intermediate.
